MNXR175303: amine: (acceptor) oxidoreductase (deaminating)

Reaction: Aldehydes + NH4(+) + a reduced cytochrome c550 = Aliphatic-Amines + an oxidized cytochrome c550 + H2O
Not balanced or not checked.
Compounds:
- Aldehydes (MNXM491164; seedM:cpd22319), CHO*, charge 0, SMILES [*]C([H])=O
- NH4(+) (MNXM729302; chebi:28938), H4N, charge 1, SMILES [H][N+]([H])([H])[H]
- a reduced cytochrome c550 (MNXM8482; metacycM:Cytochromes-C550-Red), C34H32FeN4O4S2*2, charge -2, SMILES [*]SC(C)C1=C(C)C2=CC3=C(C(C)S[*])C(C)=C4C=C5C(C)=C(CCC(=O)[O-])C6=[N+]5[Fe-2]5(N7C(=CC1=[N+]25)C(C)=C(CCC(=O)[O-])C7=C6)N43
- Aliphatic-Amines (MNXM491179; seedM:cpd22327), CH5N*, charge 1, SMILES [*]C([H])([H])[N+]([H])([H])[H]
- an oxidized cytochrome c550 (MNXM8481; metacycM:Cytochromes-C550-Ox), C34H32FeN4O4S2*2, charge -1, SMILES [*]SC(C)C1=C(C)C2=CC3=C(C(C)S[*])C(C)=C4C=C5C(C)=C(CCC(=O)[O-])C6=[N+]5[Fe-]5(N7C(=CC1=[N+]25)C(C)=C(CCC(=O)[O-])C7=C6)N43
- H2O (WATER; mnx:WATER), H2O, charge 0, SMILES [H]O[H]
EC numbers: 1.4.2.-

The same reaction in each source database:
- ModelSEED rxn19151 (amine: (acceptor) oxidoreductase (deaminating); AMINE-DEHYDROGENASE-RXN.c; amine dehydrogenase (cytochrome c); methylamine dehydrogenase; primary-amine dehydrogenase; primary-amine:(acceptor) oxidoreductase (deaminating); primary-amine:acceptor oxidoreductase (deaminating)): H2O + Aliphatic-Amines + Cytochromes-C550-Ox = NH3 + Aldehydes + Cytochromes-C550-Red
- ModelSEED rxn19152 (amine: (acceptor) oxidoreductase (deaminating); AMINE-DEHYDROGENASE-RXN.p; amine dehydrogenase (cytochrome c); methylamine dehydrogenase; primary-amine dehydrogenase; primary-amine:(acceptor) oxidoreductase (deaminating); primary-amine:acceptor oxidoreductase (deaminating)): H2O + Aliphatic-Amines + Cytochromes-C550-Ox = NH3 + Aldehydes + Cytochromes-C550-Red
- ModelSEED rxn41842 (amine: (acceptor) oxidoreductase (deaminating)): H2O + Aliphatic-Amines + Cytochromes-C550-Ox = NH4+ + Aldehydes + Cytochromes-C550-Red
